A KEGG ortholog group

## Functional classification
  KEGG Orthology (KO) > Brite Hierarchies > Protein families: genetic information processing > Membrane trafficking
  Membrane trafficking > Others > Rho GTPase associated proteins > Rho guanine nucleotide exchange factors (GEFs)

Name of this ortholog: Rho guanine nucleotide exchange factor 16
KEGG ortholog K20688
Symbol: ARHGEF16

## Genes in model organisms
  Homo sapiens (human): ARHGEF16
  Mus musculus (house mouse): Arhgef16
  Rattus norvegicus (rat): Arhgef16
  Danio rerio (zebrafish): arhgef16

## Cross-references
  GO: 0005089

## References
  Hiramoto-Yamaki N et al. Ephexin4 and EphA2 mediate cell migration through a RhoG-dependent mechanism. J Cell Biol 190:461-77 (2010) doi:10.1083/jcb.201005141
